MNXR173966: 15,16-dihydrobiliverdin:ferredoxin oxidoreductase

Reaction: 15,16-dihydrobiliverdin = biliverdin IXalpha + Reduced-ferredoxins
Not balanced or not checked.
Compounds:
- 15,16-dihydrobiliverdin (MNXM3138; chebi:57899), C33H34N4O6, charge -2, SMILES C=CC1=C(C)[C@@H](CC2=N/C(=C\C3=C(CCC(=O)[O-])C(C)=C(/C=C4\NC(=O)C(C)=C4C=C)N3)C(CCC(=O)[O-])=C2C)NC1=O
- biliverdin IXalpha (MNXM416; chebi:57991), C33H32N4O6, charge -2, SMILES C=CC1=C(C)/C(=C/C2=N/C(=C\C3=C(CCC(=O)[O-])C(C)=C(/C=C4\NC(=O)C(C)=C4C=C)N3)C(CCC(=O)[O-])=C2C)NC1=O
- Reduced-ferredoxins (MNXM681091; seedM:cpd28082), Fe2S2*8, charge 5, SMILES [*][*][Fe+2]1([*][*])S[Fe+3]([*][*])([*][*])S1
EC numbers: 1.3.7.2 (15,16-dihydrobiliverdin:ferredoxin oxidoreductase)

The same reaction in each source database:
- ModelSEED rxn17227 (15,16-dihydrobiliverdin:ferredoxin oxidoreductase; 1.3.7.2-RXN.c; PebA): 15,16-Dihydrobiliverdin = Biliverdin + Reduced-ferredoxins
